Relations of Homo sapiens MAT1A in Recon X, through Pathway Commons
The pairs below are inferred automatically from reactions and complexes. Any citations are for those, not for the pair itself.

MAT1A catalyses a step that follows the step catalysed by ACY1 [PMID 9518469]; BHMT [PMID 8770875, 8798461, 9175157, 9281325, 9482646, 10514445 and 3 more]; BHMT2 [PMID 8770875, 9175157, 9281325, 9482646, 10514445, 10644686 and 2 more]; HACD1 [PMID 8602861, 8661012, 10395894, 10721716, 15489334]; HACD2 [PMID 8602861, 8661012, 10395894, 10721716, 15489334]; MTR [PMID 2407589, 8770875, 8968736, 8968737, 9013615, 9175157 and 5 more]; SLC22A5 [PMID 10747860, 10891391, 10930503, 11325958]; SLC38A1 [PMID 10747860, 10891391, 10930503, 11325958]; SLC38A2 [PMID 10747860, 10891391, 10930503, 11325958]; SLC3A2 [PMID 11546643, 14770310, 18195088]; SLC43A1 [PMID 12930836, 14624363, 15659399]; SLC43A2 [PMID 12930836, 14624363, 15659399]; SLC6A14 [PMID 10747860, 10891391, 10930503, 11325958, 18195088]; SLC7A5 [PMID 14770309, 14770310]; SLC7A6 [PMID 11546643, 14770309, 14770310, 18195088]; SLC7A7 [PMID 11546643, 18195088].
MAT1A catalyses a step that precedes the step catalysed by ALDH1A3 [PMID 6884990, 12810727]; ALDH3A1 [PMID 6884990, 12810727]; ALDH3B1 [PMID 6884990, 12810727]; ALDH3B2 [PMID 6884990, 12810727]; AMD1 [PMID 2460457, 9175157, 10029540, 10514445, 10644686, 11583147 and 1 more]; ASMT [PMID 7989373, 8397829, 8574683, 9175157, 10514445, 10644686 and 2 more]; COMT [PMID 1847521, 6693904, 7057187, 7082642, 7703232, 8968737 and 10 more]; COMTD1 [PMID 7897657]; CYP27A1 [PMID 2403362]; GAMT [PMID 2001229, 8651275, 9175157, 10514445, 10644686, 12163696]; GNMT [PMID 1711890, 2339986, 9175157, 10514445, 10644686, 10843803 and 3 more]; HNMT [PMID 1711890, 2339986, 7943261, 8145732, 9175157, 10514445 and 4 more]; INMT [PMID 2897456, 3350800, 9175157, 10514445, 10552930, 10644686 and 1 more]; NNMT [PMID 1711890, 2339986, 8182091, 8575745, 9175157, 10514445 and 5 more]; PNMT [PMID 3372503, 9175157, 10514445, 10644686, 11900856, 12163696 and 1 more].
MAT1A controls consumption of L-methionine; selenomethionine.
MAT1A controls production of L-adenosylselenomethionine [PMID 2339986]; S-adenosyl-L-methionine.